EC 6.3.2.48: L-arginine-specific L-amino acid ligase

Reaction catalysed:
- an L-alpha-amino acid + L-arginine + ATP = L-arginyl-L-alpha-amino acid + ADP + phosphate + H(+)
Comments:
- The enzyme shows strict substrate specificity toward L-arginine as the N-terminal amino acid of the product.
- The second amino acid could be any standard protein-building amino acid except for L-proline.
Class: Ligases (EC 6.-.-.-) > Forming carbon-nitrogen bonds (EC 6.3.-.-) > Acid--amino-acid ligases (peptide synthases) (EC 6.3.2.-)
Rhea reactions: an L-alpha-amino acid + L-arginine + ATP = L-arginyl-L-alpha-amino acid + ADP + phosphate + H(+) (RHEA:44336)
Cofactors recorded on its proteins: Mg(2+) (1), Mn(2+) (1), Co(2+) (1)

Swiss-Prot proteins (1 in 1 organisms):
- Bacillus subtilis: rizA (B5UAT8)
